RNA-seq upregulation of energy metabolism gene expression
Environmental enrichment alters protein expression as well as the proteomic response to cocaine in rat nucleus accumbens. Cheryl F. Lichti, et al. Front Behav Neurosci. 2014;8:246. PMC4104784, F5

RNA-seq upregulation of energy metabolism gene expression. Transcripts whose expression was significantly increased in EC rats (main effect) are highlighted in red. Green denotes a decrease in expression. N = 7–8. This figure is an RNA validation of enrichment-induced upregulation of energy metabolism proteins (compare to Figure ). A complete list of all proteins in this pathway can be found in Supplementary Materials. Right: heat map of relative expression intensity of energy metabolism transcripts. Red denotes higher expression and blue denotes lower.

Text mining of the figure suggests these Homo sapiens genes: ADA, PDHA1, CS, ACO2, TPI1, GAPDH, MDH1, PGK1, SDHC, NDUFV2, SUCLA2, UQCRC2, ENO1, UQCRC1
Text mining of the figure suggests these Mus musculus genes: Coc, sal, Ada, Pdha1, Cs, Aco2, Tpi1, Gapdh, Mdh1, Pgk1, Sdhc, Ndufv2, Sucla2, Uqcrc2, Eno1, Uqcrc1
